cordycepin
Mus musculus, Comparative Toxicogenomics Database, MeSH C058120

Cordycepin results in increased expression of mRNA:
- Ap1m2, Apoe, Bub1, Mix23, Ccnb2, Cep70, Cgn, Cks2, Cldn7, Cntnap2, Cxadr, E2f5, Egf, Elavl2, Elovl7, Epcam, Fubp1, Fut9, Gch1, Gcnt2, Gins1, Gpr160, Grtp1, Hmmr, Lama1, Lif, Mnd1, Mtf2, Nusap1, Ocln, Pacsin1, Podxl, Ppl, Prkcz, Rhpn2, Slain1, Smc4, Sorl1, Spc25, Strbp, Tfdp2, Usp28 (PMID 32042022)

Cordycepin results in decreased expression of mRNA:
- Dcp2, Ddx21, E2f8, Hmga1, Nolc1, Nup93, Polr1b, Rrp1b, Slc5a6 (PMID 32042022)
- Fgf18, Fgf9, Fgfr2, Fgfr3 (PMID 33172093)
- Ccl5, Hsd11b1, Pparg (PMID 20107539)
- Cdkn1a (PMID 19940154)
- Cebpb (PMID 22537056)

Cordycepin results in decreased expression of protein:
- Cd80, Cd86, Icam1, Il1b, Il6, Tnf (PMID 20107539)
- Cdh1, Cdh2, Snai1, Snai2, Twist1, Zeb1 (PMID 35774120)
- Eif2ak3, Ern1 (PMID 31145545)
- Sp1, Tuba1b (PMID 33948356)
- Cdk2 (PMID 26303320)
- Cebpb (PMID 22537056)

Cordycepin results in increased expression of protein:
- Alpl, Fut4, Itga5, Itgav, Nanog, Pou5f1 (PMID 32042022)
- Atf3, Xbp1 (PMID 31145545)
- Cdkn1a, Tgfb2 (PMID 26303320)
- Cav1 (PMID 28099944)

Cordycepin results in increased phosphorylation of protein:
- Eif2a, Mtor (PMID 31145545)
- Eif2s1, Prkab1 (PMID 19940154)
- Jak2, Stat3 (PMID 32042022)
- Mapk1, Mapk3 (PMID 21972008)
- Mapk8 (PMID 28099944)
- Trp53 (PMID 26303320)

Cordycepin affects the expression of mRNA:
- Arg1, Il10, Il1b, Il6, Mrc1, Nos2, Tnf (PMID 34850068)

Cordycepin affects the expression of protein:
- Ccl2, Il10, Il4, Nos2, Tnf (PMID 34850068)
- Sox2 (PMID 32042022)

Cordycepin results in increased cleavage of protein:
- Casp12 (PMID 31145545)
- Parp1 (PMID 26303320)

Cordycepin results in decreased phosphorylation of protein:
- Eif4ebp1 (PMID 19940154)
- Foxo3 (PMID 28099944)

Cordycepin results in decreased activity of protein:
- Mtor (PMID 22537056)

Interactions in context:
- cordycepin inhibits the reaction [Lipopolysaccharides results in increased phosphorylation of AKT1 protein] (PMID 16899239)
- cordycepin results in decreased expression of and results in decreased phosphorylation of AKT1 protein (PMID 19940154)
- dorsomorphin inhibits the reaction [cordycepin results in decreased phosphorylation of AKT1 protein] (PMID 19940154)
- cordycepin inhibits the reaction [Dinitrofluorobenzene results in increased expression of and results in increased activity of CASP1 protein] (PMID 30183461)
- cordycepin inhibits the reaction [FGF9 protein results in decreased cleavage of CASP3 protein] (PMID 33172093)
- cordycepin results in increased cleavage of and results in increased activity of CASP3 protein (PMID 26303320)
- cordycepin inhibits the reaction [Dinitrofluorobenzene results in increased expression of CCL17 mRNA] (PMID 30183461)
- cordycepin inhibits the reaction [Lipopolysaccharides results in increased expression of CCL2 mRNA] (PMID 21607289, 28962083)
- cordycepin inhibits the reaction [Lipopolysaccharides results in increased secretion of CCL2 protein] (PMID 28962083)
- cordycepin inhibits the reaction [Lipopolysaccharides results in increased expression of CCL3 mRNA] (PMID 21607289)
- cordycepin inhibits the reaction [FGF9 protein results in increased expression of CCNA1 protein] (PMID 33172093)
- cordycepin inhibits the reaction [FGF9 protein results in increased expression of CCNB1 protein] (PMID 33172093)
- cordycepin inhibits the reaction [FGF9 protein results in increased expression of CCND1 protein] (PMID 33172093)
- cordycepin inhibits the reaction [FGF9 protein results in increased expression of CCNE1 protein] (PMID 33172093)
- cordycepin inhibits the reaction [Dinitrofluorobenzene results in increased expression of CCR3 mRNA] (PMID 30183461)
- cordycepin inhibits the reaction [FGF9 protein results in increased expression of CDK1 protein] (PMID 33172093)
- cordycepin inhibits the reaction [FGF9 protein results in increased expression of CDK2 protein] (PMID 33172093)
- cordycepin inhibits the reaction [FGF9 protein results in increased expression of CDK4 protein] (PMID 33172093)
- cordycepin results in decreased expression of and results in decreased phosphorylation of CDKN1B protein (PMID 31145545)
- cordycepin results in decreased expression of and results in decreased phosphorylation of CDKN2B protein (PMID 31145545)
- 4-nitrobenzylthioinosine inhibits the reaction [cordycepin results in decreased expression of CEBPB mRNA] (PMID 22537056)
- cordycepin inhibits the reaction [1-Methyl-3-isobutylxanthine results in increased phosphorylation of CREB1 protein] (PMID 21972008)
- cordycepin inhibits the reaction [POMC protein alternative form results in increased phosphorylation of CREB1 protein] (PMID 21972008)
- cordycepin inhibits the reaction [Lipopolysaccharides results in increased expression of CXCL1 mRNA] (PMID 21607289)
- cordycepin inhibits the reaction [Lipopolysaccharides results in increased expression of CXCL2 mRNA] (PMID 21607289)
- cordycepin inhibits the reaction [Lipopolysaccharides results in increased expression of CXCR2 mRNA] (PMID 21607289)
- cordycepin inhibits the reaction [1-Methyl-3-isobutylxanthine results in increased expression of DCT mRNA] (PMID 21972008)
- cordycepin inhibits the reaction [POMC protein alternative form results in increased expression of DCT mRNA] (PMID 21972008)
- cordycepin inhibits the reaction [FGF9 protein results in increased expression of E2F1 protein] (PMID 33172093)
- dorsomorphin inhibits the reaction [cordycepin results in decreased phosphorylation of EIF4EBP1 protein] (PMID 19940154)
- cordycepin inhibits the reaction [FGF9 protein results in increased expression of FGFR1 protein] (PMID 33172093)
- cordycepin inhibits the reaction [FGF9 protein results in increased expression of FGFR2 protein] (PMID 33172093)
- cordycepin inhibits the reaction [FGF9 protein results in increased expression of FGFR3 protein] (PMID 33172093)
- cordycepin inhibits the reaction [FGF9 protein results in increased expression of FGFR4 protein] (PMID 33172093)
- cordycepin inhibits the reaction [FGF9 protein results in increased expression of MKI67 protein] (PMID 33172093)
- cordycepin inhibits the reaction [FGF9 protein results in increased phosphorylation of MAPK1 protein] (PMID 33172093)
- cordycepin inhibits the reaction [FGF9 protein results in increased phosphorylation of MAPK3 protein] (PMID 33172093)
- cordycepin inhibits the reaction [FGF9 protein results in increased phosphorylation of RB1 protein] (PMID 33172093)
- cordycepin results in decreased expression of and results in decreased phosphorylation of FOXO1 protein (PMID 31145545)
- cordycepin results in decreased expression of and results in decreased phosphorylation of FOXO3 protein (PMID 31145545)
- cordycepin results in decreased expression of and results in decreased phosphorylation of FOXO4 protein (PMID 31145545)
- alpha-cyano-(3,4-dihydroxy)-N-benzylcinnamide inhibits the reaction [cordycepin results in increased expression of FUT4 protein] (PMID 32042022)
- cordycepin results in increased expression of and results in increased phosphorylation of GRIA1 protein (PMID 26443809)
- cordycepin inhibits the reaction [Cisplatin results in increased expression of GSK3B protein] (PMID 38014886)
- cordycepin inhibits the reaction [Lipopolysaccharides results in increased expression of ICAM1 mRNA] (PMID 21607289)
- cordycepin inhibits the reaction [Lipopolysaccharides results in increased expression of IL10 mRNA] (PMID 28962083)
- cordycepin inhibits the reaction [Lipopolysaccharides results in increased expression of IL18 mRNA] (PMID 28962083)
- cordycepin inhibits the reaction [Lipopolysaccharides results in increased expression of IL1B mRNA] (PMID 25342887, 28962083)
- cordycepin inhibits the reaction [Lipopolysaccharides results in increased expression of IL1B protein] (PMID 28962083)
- cordycepin inhibits the reaction [Lipopolysaccharides results in increased secretion of IL1B protein] (PMID 25342887)
- [ethyl 6-(N-(2-chloro-4-fluorophenyl)sulfamoyl)cyclohex-1-ene-1-carboxylate co-treated with cordycepin] inhibits the reaction [Lipopolysaccharides results in increased expression of IL1B mRNA] (PMID 25342887)
- [ethyl 6-(N-(2-chloro-4-fluorophenyl)sulfamoyl)cyclohex-1-ene-1-carboxylate co-treated with cordycepin] inhibits the reaction [Lipopolysaccharides results in increased expression of IL1B protein] (PMID 25342887)
- [ethyl 6-(N-(2-chloro-4-fluorophenyl)sulfamoyl)cyclohex-1-ene-1-carboxylate co-treated with cordycepin] inhibits the reaction [Lipopolysaccharides results in increased secretion of IL1B protein] (PMID 25342887)
- cordycepin inhibits the reaction [Dinitrofluorobenzene results in increased secretion of IL4 protein] (PMID 30183461)
- cordycepin inhibits the reaction [Dinitrofluorobenzene results in increased secretion of IL6 protein] (PMID 30183461)
- cordycepin inhibits the reaction [Lipopolysaccharides results in increased expression of IL6 mRNA] (PMID 28962083)
- cordycepin inhibits the reaction [Lipopolysaccharides results in increased secretion of IL6 protein] (PMID 28962083)
- alpha-cyano-(3,4-dihydroxy)-N-benzylcinnamide inhibits the reaction [cordycepin results in increased phosphorylation of JAK2 protein] (PMID 32042022)
- alpha-cyano-(3,4-dihydroxy)-N-benzylcinnamide inhibits the reaction [cordycepin results in increased expression of LIF mRNA] (PMID 32042022)
- cordycepin inhibits the reaction [Lipopolysaccharides results in increased phosphorylation of MAPK1 protein] (PMID 25342887, 28962083)
- cordycepin inhibits the reaction [Lipopolysaccharides results in increased phosphorylation of MAPK14 protein] (PMID 16899239)
- cordycepin inhibits the reaction [Lipopolysaccharides results in increased phosphorylation of MAPK3 protein] (PMID 25342887, 28962083)
- cordycepin inhibits the reaction [Lipopolysaccharides results in increased phosphorylation of MAPK8 protein] (PMID 25342887)
- cordycepin inhibits the reaction [1-Methyl-3-isobutylxanthine results in increased expression of MITF protein] (PMID 21972008)
- cordycepin inhibits the reaction [POMC protein alternative form results in increased expression of MITF protein] (PMID 21972008)
- 4-nitrobenzylthioinosine inhibits the reaction [cordycepin results in decreased activity of MTOR protein] (PMID 22537056)
- cordycepin inhibits the reaction [Lipopolysaccharides results in increased expression of MYD88 protein] (PMID 25342887)
- alpha-cyano-(3,4-dihydroxy)-N-benzylcinnamide inhibits the reaction [cordycepin results in increased expression of NANOG protein] (PMID 32042022)
- cordycepin inhibits the reaction [Cisplatin results in decreased expression of NFE2L2 protein] (PMID 38014886)
- cordycepin inhibits the reaction [Lipopolysaccharides results in increased degradation of NFKBIA protein] (PMID 25342887)
- cordycepin inhibits the reaction [Lipopolysaccharides results in increased phosphorylation of NFKBIA protein] (PMID 16899239)
- cordycepin inhibits the reaction [Lipopolysaccharides results in increased expression of NLRP3 mRNA] (PMID 28962083)
- cordycepin inhibits the reaction [Lipopolysaccharides results in increased expression of NOS2 mRNA] (PMID 16899239, 25342887)
- cordycepin inhibits the reaction [Lipopolysaccharides results in increased expression of NOS2 protein] (PMID 16899239, 25342887)
- [ethyl 6-(N-(2-chloro-4-fluorophenyl)sulfamoyl)cyclohex-1-ene-1-carboxylate co-treated with cordycepin] inhibits the reaction [Lipopolysaccharides results in increased expression of NOS2 mRNA] (PMID 25342887)
- [ethyl 6-(N-(2-chloro-4-fluorophenyl)sulfamoyl)cyclohex-1-ene-1-carboxylate co-treated with cordycepin] inhibits the reaction [Lipopolysaccharides results in increased expression of NOS2 protein] (PMID 25342887)
- cordycepin inhibits the reaction [POMC protein alternative form results in increased expression of TYR mRNA] (PMID 21972008)
- cordycepin inhibits the reaction [POMC protein alternative form results in increased expression of TYRP1 protein] (PMID 21972008)
- cordycepin inhibits the reaction [POMC protein alternative form results in increased expression of TYR protein] (PMID 21972008)
- 4-nitrobenzylthioinosine inhibits the reaction [cordycepin results in decreased expression of PPARG mRNA] (PMID 22537056)
- cordycepin results in decreased expression of and results in decreased activity of PPARG protein (PMID 22537056)
- dorsomorphin inhibits the reaction [cordycepin results in increased phosphorylation of PRKAB1 protein] (PMID 19940154)
- cordycepin inhibits the reaction [Lipopolysaccharides results in increased expression of PTGS2 mRNA] (PMID 25342887, 28962083)
- cordycepin inhibits the reaction [Lipopolysaccharides results in increased expression of PTGS2 protein] (PMID 16899239, 25342887, 28962083)
- [ethyl 6-(N-(2-chloro-4-fluorophenyl)sulfamoyl)cyclohex-1-ene-1-carboxylate co-treated with cordycepin] inhibits the reaction [Lipopolysaccharides results in increased expression of PTGS2 mRNA] (PMID 25342887)
- [ethyl 6-(N-(2-chloro-4-fluorophenyl)sulfamoyl)cyclohex-1-ene-1-carboxylate co-treated with cordycepin] inhibits the reaction [Lipopolysaccharides results in increased expression of PTGS2 protein] (PMID 25342887)
- cordycepin affects the expression of and affects the phosphorylation of RELA protein (PMID 34850068)
- cordycepin inhibits the reaction [Lipopolysaccharides affects the localization of RELA protein] (PMID 16899239, 25342887)
- alpha-cyano-(3,4-dihydroxy)-N-benzylcinnamide inhibits the reaction [cordycepin results in increased phosphorylation of STAT3 protein] (PMID 32042022)
- cordycepin inhibits the reaction [Lipopolysaccharides results in increased expression of TLR4 protein] (PMID 25342887)
- cordycepin inhibits the reaction [Dinitrofluorobenzene results in increased secretion of TNF protein] (PMID 30183461)
- cordycepin inhibits the reaction [Lipopolysaccharides results in increased expression of TNF mRNA] (PMID 16899239, 21607289, 25342887)
- cordycepin inhibits the reaction [Lipopolysaccharides results in increased secretion of TNF protein] (PMID 25342887, 28962083)
- [ethyl 6-(N-(2-chloro-4-fluorophenyl)sulfamoyl)cyclohex-1-ene-1-carboxylate co-treated with cordycepin] inhibits the reaction [Lipopolysaccharides results in increased expression of TNF mRNA] (PMID 25342887)
- [ethyl 6-(N-(2-chloro-4-fluorophenyl)sulfamoyl)cyclohex-1-ene-1-carboxylate co-treated with cordycepin] inhibits the reaction [Lipopolysaccharides results in increased expression of TNF protein] (PMID 25342887)
- [ethyl 6-(N-(2-chloro-4-fluorophenyl)sulfamoyl)cyclohex-1-ene-1-carboxylate co-treated with cordycepin] inhibits the reaction [Lipopolysaccharides results in increased secretion of TNF protein] (PMID 25342887)
- cordycepin inhibits the reaction [Dinitrofluorobenzene results in increased expression of TSLP mRNA] (PMID 30183461)
- cordycepin inhibits the reaction [Dinitrofluorobenzene results in increased secretion of TSLP protein] (PMID 30183461)
- cordycepin inhibits the reaction [1-Methyl-3-isobutylxanthine results in increased expression of TYR mRNA] (PMID 21972008)
- cordycepin inhibits the reaction [Lipopolysaccharides results in increased expression of VCAM1 mRNA] (PMID 21607289)

Effects on cell and tissue processes:
- cordycepin results in increased apoptotic chromosome condensation, in Breast, Mammary Glands, Animal (PMID 35774120)
- cordycepin inhibits the reaction [[Dinitrofluorobenzene results in increased eosinophil activation] which results in increased eosinophil extravasation], in Skin, Eosinophils (PMID 30183461)
- 4-nitrobenzylthioinosine inhibits the reaction [cordycepin results in decreased fat cell differentiation], in 3T3-L1 Cells (PMID 22537056)
- cordycepin results in decreased fat cell differentiation, in 3T3-L1 Cells (PMID 22537056)
- cordycepin inhibits the reaction [[Cisplatin results in increased ferroptosis] which results in increased abundance of Iron], in Kidney (PMID 38014886)
- cordycepin inhibits the reaction [[Cisplatin affects glutathione metabolic process] which results in decreased abundance of Glutathione], in Kidney (PMID 38014886)
- cordycepin inhibits the reaction [[Dinitrofluorobenzene results in increased histamine secretion involved in inflammatory response] which results in increased secretion of Histamine], in Serum (PMID 30183461)
- cordycepin inhibits the reaction [[Cisplatin affects iron ion homeostasis] which results in increased abundance of Iron], in Kidney (PMID 38014886)
- cordycepin inhibits the reaction [[Cisplatin results in increased lipid oxidation] which results in increased abundance of Malondialdehyde], in Kidney (PMID 38014886)
- cordycepin inhibits the reaction [[Dinitrofluorobenzene results in increased mast cell activation] which results in increased mast cell chemotaxis], in Skin, Mast Cells (PMID 30183461)
- cordycepin affects mRNA polyadenylation, in NIH 3T3 Cells (PMID 19940154)
- cordycepin results in increased negative regulation of cell cycle G1/S phase transition, in Leydig Cells (PMID 31145545)
- cordycepin results in increased negative regulation of cell migration, in Breast, Mammary Glands, Animal, Cell Line, Tumor (PMID 35774120)
- cordycepin results in increased negative regulation of cell population proliferation, in NIH 3T3 Cells (PMID 19940154)
- cordycepin results in increased negative regulation of focal adhesion assembly, in NIH 3T3 Cells (PMID 19940154)
- cordycepin results in increased negative regulation of substrate adhesion-dependent cell spreading, in NIH 3T3 Cells (PMID 19940154)
- cordycepin results in increased negative regulation of translation, in NIH 3T3 Cells (PMID 19940154)
- dorsomorphin inhibits the reaction [cordycepin results in increased negative regulation of translation], in NIH 3T3 Cells (PMID 19940154)
- cordycepin inhibits the reaction [[Lipopolysaccharides results in increased nitric oxide biosynthetic process] which results in increased abundance of and results in increased secretion of Nitric Oxide], in RAW 264.7 Cells (PMID 25342887)
- [ethyl 6-(N-(2-chloro-4-fluorophenyl)sulfamoyl)cyclohex-1-ene-1-carboxylate co-treated with cordycepin] inhibits the reaction [[Lipopolysaccharides results in increased nitric oxide biosynthetic process] which results in increased abundance of and results in increased secretion of Nitric Oxide], in RAW 264.7 Cells (PMID 25342887)
- cordycepin inhibits the reaction [[Lipopolysaccharides results in increased nitric oxide production involved in inflammatory response] which results in increased abundance of Nitric Oxide], in RAW 264.7 Cells (PMID 16899239)
- cordycepin results in decreased nitric oxide production involved in inflammatory response, in RAW 264.7 Cells (PMID 20107539)
- [cordycepin co-treated with 3-methyladenine] results in increased positive regulation of apoptotic process, in Leydig Cells, Cell Line, Tumor (PMID 26303320)
- [cordycepin co-treated with Wortmannin] results in increased positive regulation of apoptotic process, in Leydig Cells, Cell Line, Tumor (PMID 26303320)
- cordycepin results in increased positive regulation of apoptotic process, in Leydig Cells, Cell Line, Tumor (PMID 26303320)
- SB 203580 inhibits the reaction [cordycepin results in increased positive regulation of apoptotic process], in Leydig Cells, Cell Line, Tumor (PMID 26303320)
- cordycepin results in increased positive regulation of autophagy, in Leydig Cells (PMID 31145545)
- cordycepin results in increased positive regulation of cell death, in Leydig Cells (PMID 31145545)
- cordycepin inhibits the reaction [FGF9 protein results in increased positive regulation of cell population proliferation], in Leydig Cells, Cell Line, Tumor (PMID 33172093)
- cordycepin inhibits the reaction [POMC protein alternative form results in increased positive regulation of melanin biosynthetic process], in Skin, Cells, Cultured (PMID 21972008)
- cordycepin results in increased positive regulation of receptor signaling pathway via JAK-STAT, in Embryonic Stem Cells, Pluripotent Stem Cells (PMID 32042022)
- [cordycepin results in increased positive regulation of receptor signaling pathway via JAK-STAT] which results in increased positive regulation of stem cell population maintenance, in Embryonic Stem Cells, Pluripotent Stem Cells (PMID 32042022)
- cordycepin results in increased positive regulation of stem cell differentiation, in Embryonic Stem Cells, Pluripotent Stem Cells (PMID 32042022)
- cordycepin results in increased positive regulation of stem cell population maintenance, in Embryonic Stem Cells, Pluripotent Stem Cells (PMID 32042022)
- [cordycepin results in increased abundance of Reactive Oxygen Species] which results in increased programmed cell death in response to reactive oxygen species, in Leydig Cells, Cell Line, Tumor (PMID 26303320)
- cordycepin inhibits the reaction [[Lipopolysaccharides results in increased prostaglandin production involved in inflammatory response] which results in increased abundance of and results in increased secretion of Dinoprostone], in RAW 264.7 Cells (PMID 25342887)
- [ethyl 6-(N-(2-chloro-4-fluorophenyl)sulfamoyl)cyclohex-1-ene-1-carboxylate co-treated with cordycepin] inhibits the reaction [[Lipopolysaccharides results in increased prostaglandin production involved in inflammatory response] which results in increased abundance of and results in increased secretion of Dinoprostone], in RAW 264.7 Cells (PMID 25342887)
